2,3-epoxybenzoyl-CoA dihydrolase
Rhea reaction RHEA:48308

Enzyme classification: EC 4.1.2.44, 2,3-epoxybenzoyl-CoA dihydrolase
Equation: 2,3-epoxy-2,3-dihydrobenzoyl-CoA + 2 H2O = (3Z)-6-oxohex-3-enoyl-CoA + formate + H(+)
Left side:
- 2,3-epoxy-2,3-dihydrobenzoyl-CoA [2,3-epoxy-2,3-dihydrobenzoyl-CoA(4−)]: CHEBI:88118; formula C28H36N7O18P3S, charge -4; SMILES CC(C)(COP(=O)([O-])OP(=O)([O-])OC[C@H]1O[C@@H](n2cnc3c(N)ncnc32)[C@H](O)[C@@H]1OP(=O)([O-])[O-])[C@@H](O)C(=O)NCCC(=O)NCCSC(=O)C1=CC=CC2OC12
- 2 x H2O [water]: CHEBI:15377; formula H2O, charge 0; SMILES O
Right side:
- (3Z)-6-oxohex-3-enoyl-CoA [cis-3,4-didehydroadipoyl-CoA semialdehyde(4−)]: CHEBI:58787; formula C27H38N7O18P3S, charge -4; SMILES CC(C)(COP(=O)([O-])OP(=O)([O-])OC[C@H]1O[C@@H](n2cnc3c(N)ncnc32)[C@H](O)[C@@H]1OP(=O)([O-])[O-])[C@@H](O)C(=O)NCCC(=O)NCCSC(=O)C/C=C\CC=O
- formate: CHEBI:15740; formula CHO2, charge -1; SMILES O=C[O-]
- H(+) [hydron]: CHEBI:15378; formula H, charge 1; SMILES [H+]
Reaction SMILES (left to right): CC(C)(COP(=O)([O-])OP(=O)([O-])OC[C@H]1O[C@@H](N2C=NC3=C2N=CN=C3N)[C@H](O)[C@@H]1OP(=O)([O-])[O-])[C@@H](O)C(=O)NCCC(=O)NCCSC(=O)C1=CC=CC2OC12.[H]O[H].[H]O[H]>>[H]C(=O)C/C=C\CC(=O)SCCNC(=O)CCNC(=O)[C@H](O)C(C)(C)COP(=O)([O-])OP(=O)([O-])OC[C@H]1O[C@@H](N2C=NC3=C2N=CN=C3N)[C@H](O)[C@@H]1OP(=O)([O-])[O-].[H]C(=O)[O-].[H+]
Status: approved, chemically balanced.
Cross-references: MetaCyc RXN-11054; KEGG R09556

Enzymes curated in Swiss-Prot (1 proteins, 1 organisms):
- Aromatoleum evansii (Azoarcus evansii): boxC, Benzoyl-CoA-dihydrodiol lyase (Q84HH6; experimental; PMID:15916608, PMID:20452977)

Literature: PMID:20452977, PMID:15916608
